Pathway: N(7)-methylguanine-tRNA biosynthesis
Organism: Streptococcus pneumoniae (strain Taiwan19F-14)

Class: tRNA modification

Member: tRNA (guanine-N(7)-)-methyltransferase, gene trmB (SPT_0581), UniProt C1CQ43, EC 2.1.1.33
  guanosine(46) in tRNA + S-adenosyl-L-methionine = N(7)-methylguanosine(46) in tRNA + S-adenosyl-L-homocysteine [RHEA:42708]
  Evidence for the pathway: by sequence model
